Zar1 (MGI:MGI:2180337)
GO-CAM causal activity model. Organism: Mus musculus.

Other statements:
- Zar1 (located in cytoplasm (part of 2-cell stage embryo)) [PMID 20014101]